host cell factor 2
KEGG ortholog K27390
Symbol: HCFC2

Pathways
Longevity regulating pathway - worm (map04212)
Herpes simplex virus 1 infection (map05168)

Functional classification
KEGG Orthology (KO) > Brite Hierarchies > Protein families: genetic information processing > Chromosome and associated proteins
KEGG Orthology (KO) > Brite Hierarchies > Protein families: genetic information processing > Mitochondrial biogenesis
Chromosome and associated proteins > Eukaryotic type > Histone modification proteins > HMT complexes > MLL-HCF complex
Mitochondrial biogenesis > Mitochondrial quality control factors > Regulator of mitochondrial biogenesis > Other regulator of mitochondrial biogenesis

Genes in model organisms
Homo sapiens (human): HCFC2
Mus musculus (house mouse): Hcfc2
Caenorhabditis elegans (nematode): hcf-1
Rattus norvegicus (rat): Hcfc2
Danio rerio (zebrafish): hcfc2

References
Yokoyama A et al. Leukemia proto-oncoprotein MLL forms a SET1-like histone methyltransferase complex with menin to regulate Hox gene expression. Mol Cell Biol 24:5639-49 (2004) PMID:15199122
Johnson KM et al. Herpes simplex virus transactivator VP16 discriminates between HCF-1 and a novel family member, HCF-2. J Virol 73:3930-40 (1999) PMID:10196288
